LINC00578 (Homo sapiens): relations recorded in Comparative Toxicogenomics Database

LINC00578 is affected by aflatoxin B1 [PMID 30157460]; benzo[a]pyrene [PMID 30157460]; benzo[e]pyrene [PMID 30157460]; bisphenol A [PMID 31601247, 31715268]; fulvestrant [PMID 31601247]; methapyrilene [PMID 30157460].